Regulation of SA and JA Biosynthesis is Associated with Chloroplast
Chloroplast in Plant-Virus Interaction. Jinping Zhao, et al. Front Microbiol. 2016;7:1565. PMC5047884, F2

Regulation of SA and JA Biosynthesis is Associated with Chloroplast. SA biosynthesis is predominantly accomplished by nucleus-encoded chloroplast-located isochorismate synthase (ICS1). In chloroplasts, ICS catalyzes the conversion of chorismate into isochorismate, which is further converted to SA by undetermined isochorismate pyruvate lyase (IPL). The MATE-transporter ENHANCED DISEASE SUSCEPTIBILITY 5 (EDS5) is responsible for SA transportation from chloroplast into cytosol. Defense-elicited ENHANCED DISEASE SUSCEPTIBILITY 1 (EDS1) and PHYTOALEXIN DEFICIENT 4 (PAD4) complex works in a positive feedback loop to control SA synthesis, which is regulated by SA. While in a negative feedback loop, accumulation of ICS1-produced SA results in the deoligomerization of NON-EXPRESSOR OF PATHOGENESIS-RELATED GENES 1 (NPR1), which is then translocated into nucleus where it suppresses the ICS1 expression (modified from Boatwright and Pajerowska-Mukhtar, ; Seyfferth and Tsuda, ). JA biosynthesis originates from polyunsaturated fatty acids released from chloroplast membranes. Firstly, α-linolenic acid (18:3) (α-LeA) is catalyzed by lipoxygenase (LOX) to yield the 13-hydroperoxy derivative 13(S)-hydroperoxy-octadecatrienoic acid (13-HPOT). The dehydration of 13-HPOT by allene oxide synthase (AOS) results in the formation of unstable 12, 13(S)-epoxy-octadecatrienoic acid (12,13-EOT), which is the committed step of JA biosynthesis. Then the 12,13-EOT is converted to 12-oxophytodienoic acid (OPDA) by allene oxide cyclase (AOC) through cyclization and concludes the chloroplast-localized part of JA biosynthesis. Subsequently, OPDA is released from chloroplasts and taken up into peroxisomes by transporter COMATOSE (CTS3). The remaining steps are located in peroxisomes and JA is generated through reduction of the cyclopentenone by OPDA reductase 3 (OPR3) and subsequent three cycles of β-oxidation for side-chain shortening. The JA co-receptor complex of CORONATINE INSENSITIVE1 (COI1) and the negative regulator JAZMONATE ZIM DOMAIN (JAZ) proteins regulates the positive feedback loop of JA biosynthesis. Formation of JA subjects JAZ to proteasomal degradation, which allows MYC2 to activate the JA biosynthesis genes such as AOS, AOC, and LOX (modified from Wasternack, ; Schaller and Stintzi, ; Wasternack and Hause, ). NPR1 is the central transcriptional regulator of SA-mediated defense responses and directly regulates PATHOGENESIS-RELATED 1 (PR1) expression (Wang et al., ). By wounding or JA treatment, COI1–JAZ co-receptor promotes the degradation of JAZ and release the positively acting transcription factors that binds to JA-responsive promoters to initiate the transcription of JA-responsive genes, such as PLANT DEFENSIN1.2 (PDF1.2) (Chini et al., ; Thines et al., ; Yan et al., ). During the antagonistic interplay between SA and JA, NPR1 suppresses COI1-JAZ mediated induction of JA-responsive genes via WRKY transcription factors, while JA also represses WRKY in COI1-dependent pathway (Li et al., ; Gao et al., ). On the other hand, the JA signaling proteins, such as chloroplast factor SUPPRESSOR OF SA INSENSITIVITY 2 (SSI2), negatively regulate SA-mediated NPR1-dependent defense responses (Kunkel and Brooks, ). Further, the phytotoxin coronatine (COR), a molecular mimic of JA, activates NAC transcription factors via COI1-JAZ and MYC2, which eventually inhibits SA accumulation through repressing ICS1 expression (Zheng et al., ). In addition, the stress-induced methylerythritol cyclodiphosphate (MEcPP) acts as a plastid-to-nucleus retrograde signal to increase the transcription level of ICS1 (Xiao et al., ). Meanwhile, MEcPP increase the level of JA precursor OPDA and induce JA-responsive genes via a COI1-dependent manner in the presence of high SA (Lemos et al., ). Solid lines with arrow head represent activation or promotion, dotted lines with bar head to represent deactivation or inhibition.

Possible Homo sapiens genes, matched automatically to the figure's text: NPR1, LOX, ZNF346, TMEM37, SOCS2, PHLDA2, TTR
